Reaction: hexadecanoate + sn-glycerol 3-phosphocholine = Lysophosphatidyl choline(plasmodium,C16:0) + H2O
Not balanced or not checked.
Compounds:
- hexadecanoate (MNXM108; chebi:7896), C16H31O2, charge -1, SMILES CCCCCCCCCCCCCCCC(=O)[O-]
- sn-glycerol 3-phosphocholine (MNXM1369256; chebi:16870), C8H20NO6P, charge 0, SMILES C[N+](C)(C)CCOP(=O)([O-])OC[C@H](O)CO
- Lysophosphatidyl choline(plasmodium,C16:0) (MNXM1093302; biggM:lpchol_pf_16_0)
- H2O (WATER; mnx:WATER), H2O, charge 0, SMILES [H]O[H]

The same reaction in each source database:
- BiGG: Sn-Glycero-3-phosphocholine + H+ + Hexadecanoate (n-C16:0) = H2O H2O + Lysophosphatidyl choline(plasmodium,C16:0)

Names: Lysophospholipase(lysophosphatidyl choline,C16:0)

Source identifiers: BiGG LPASE_16_1
MetaNetX MNXR159220
